4-Chloroprogesterone
KEGG compound C14676
Also called: 4-Chloropregn-4-ene-3,20-dione

## Properties
Formula: C21H29ClO2
Exact mass: 348.1856
Mol weight: 348.90

## Cross-references
CAS: 1164-81-4
PubChem: 17395675
ChEBI: 34400
NIKKAJI: J67.039A
